phenethylcymserine
Homo sapiens, Comparative Toxicogenomics Database, MeSH C576198

Phenethylcymserine results in decreased activity of protein:
- CES1, CES2 (PMID 23123248)
